# Damage-control phosphatase ARMT1 (gene ARMT1, UniProt A3KMX8, HMDBP13115); also called Acidic residue methyltransferase 1, Protein-glutamate O-methyltransferase, Sugar phosphate phosphatase ARMT1

Organism: Bos taurus
EC: 3.1.3.-, 2.1.1.-
Specific function: Metal-dependent phosphatase that shows phosphatase activity against several substrates, including fructose-1-phosphate and fructose-6-phosphate (By similarity). Its preference for fructose-1-phosphate, a strong glycating agent that causes DNA damage rather than a canonical yeast metabolite, suggests a damage-control function in hexose phosphate metabolism (By similarity). Has also been shown to have O-methyltransferase activity that methylates glutamate residues of target proteins to form gamma-glutamyl methyl ester residues (By similarity). Possibly methylates PCNA, suggesting it is involved in the DNA damage response (By similarity).
Domains: DUF89 (PF01937)

## Gene Ontology
Biological process: regulation of response to DNA damage stimulus; response to DNA damage stimulus; methylation
Molecular function: protein-glutamate O-methyltransferase activity; protein carboxyl O-methyltransferase activity; fructose-1-phosphatase activity; fructose 6-phosphate aldolase activity; S-adenosylmethionine-dependent methyltransferase activity; phosphatase activity; metal ion binding